N-acetylmuramate degradation in Clostridium beijerinckii (strain ATCC 51743 / NCIMB 8052) (Clostridium acetobutylicum)

Class: Amino-sugar metabolism

Member: N-acetylmuramic acid 6-phosphate etherase, gene murQ (Cbei_1917), UniProt A6LUQ7, EC 4.2.1.126
  N-acetyl-D-muramate 6-phosphate + H2O = N-acetyl-D-glucosamine 6-phosphate + (R)-lactate [RHEA:26410]
  Function: Specifically catalyzes the cleavage of the D-lactyl ether substituent of MurNAc 6-phosphate, producing GlcNAc 6-phosphate and D-lactate.
  Evidence for the pathway: by sequence model
